# Metaxin complex (MTX1, MTX2), mitochondrial

Organism: Homo sapiens
Source: CORUM
Cell line: HeLa mitochondria
Purification: far western blotting; blue native page
Reference: PMID 17510655

Metaxins are required for VDAC biogenesis, but not for the import of matrix precursors. Metaxin 2-depleted mitochondria had reduced levels of metaxin 1 and were deficient in import and assembly of VDAC and Tom40. Metaxin 1 and metaxin 2 were found to be present together in an approximately 600 kDa complex that does not include Sam50.

Subunits (2):
- MTX1 (metaxin 1): Metaxin-1
- MTX2 (metaxin 2): Metaxin-2

Functions: mitochondrial outer membrane; voltage-gated monoatomic anion channel activity; protein import
